MNXR151213: RXN-12648.c

Reaction: plastoquinol-9 (MNXM6387) = plastoquinone-9 (MNXM732531) + 2 e(-) (MNXM861)
Not balanced or not checked.
Compounds:
- plastoquinol-9 (MNXM6387; chebi:28026), C53H82O2, charge 0, SMILES CC(C)=CCC/C(C)=C/CC/C(C)=C/CC/C(C)=C/CC/C(C)=C/CC/C(C)=C/CC/C(C)=C/CC/C(C)=C/CC/C(C)=C/CC1=C(O)C(C)=C(C)C(O)=C1
- plastoquinone-9 (MNXM732531; chebi:28377), C53H80O2, charge 0, SMILES CC(C)=CCC/C(C)=C/CC/C(C)=C/CC/C(C)=C/CC/C(C)=C/CC/C(C)=C/CC/C(C)=C/CC/C(C)=C/CC/C(C)=C/CC1=CC(=O)C(C)=C(C)C1=O
- e(-) (MNXM861; chebi:10545)

The same reaction in each source database:
- MetaCyc RXN-12648: a plastoquinone + 2 E- + 2 H+ => a plastoquinol
- ModelSEED rxn23078 (RXN-12648.c): 2 H+ + Plastoquinone A + 2 e- = Plastoquinol-9
- ModelSEED rxn44227: 2 H+ + 2 e- + PLASTOQUINONE = Plastoquinol-9
